AMP biosynthesis via salvage pathway in Burkholderia pseudomallei (strain 1106a)

Class: Purine metabolism

Sub-pathway: AMP from ADP
Step 1 of 1: Adenylate kinase, gene adk (BURPS1106A_0927), UniProt A3NS87, EC 2.7.4.3
  AMP + ATP = 2 ADP [RHEA:12973]
  Location: Cytoplasm
  Function: Catalyzes the reversible transfer of the terminal phosphate group between ATP and AMP. Plays an important role in cellular energy homeostasis and in adenine nucleotide metabolism.
  Evidence for the pathway: by sequence model

Sub-pathway: AMP from adenine
Step 1 of 1: Adenine phosphoribosyltransferase, gene apt (BURPS1106A_0604), UniProt A3NRB5, EC 2.4.2.7
  AMP + diphosphate = 5-phospho-alpha-D-ribose 1-diphosphate + adenine [RHEA:16609]
  Location: Cytoplasm
  Function: Catalyzes a salvage reaction resulting in the formation of AMP, that is energically less costly than de novo synthesis.
  Evidence for the pathway: by sequence model
